Organism: Homo sapiens

Regulation collected from pathway and interaction resources:
1. MYC (Myc proto-oncogene protein) activates [this gene product] [IntAct, SPIKE; PMID 35044719, 37219487, 17093053]
2. AR (Androgen receptor) regulates transcription of [this gene product] [HTRIdb; PMID 20610535]
3. hsa-miR-516b-5p targets the mRNA of [this gene product] [miRTarBase; PMID 34930332]
4. Binding partners, no direction known: HNRNPC [HINT, HuRI, IntAct; PMID 35271311, 25416956, 32296183]; KPNB1 [HINT, IntAct, Lit-BM-17; PMID 10523667, 20818336, 26496610, 35271311]; MED26 [HINT, SPIKE; PMID 15175163, 35271311, 17145710]; MTA1 [HINT, HuRI, IntAct; PMID 35271311, 32296183]; NCBP3 [HINT, HuRI, IntAct; PMID 26382858, 32960270, 32296183]; NFKB1 [HINT, SPIKE; PMID 14743216, 35260573, 35338144]; NUP50 [HINT, HuRI, IntAct; PMID 33961781, 35271311, 25416956, 32296183]; RAC1 [SPIKE; PMID 20936779]; RECQL [HPRD, Lit-BM-17, SPIKE; PMID 9168958]; TGM2 [HPRD, SPIKE; PMID 10100610, 16189514]

Intercellular roles and location: intracellular

Target: KPNA4
Identifier: O00629
Protein name: Importin subunit alpha-3